Organism: Mycolicibacterium paratuberculosis (strain ATCC BAA-968 / K-10) (Mycobacterium paratuberculosis)

Sub-pathway: (R)-pantoate from 3-methyl-2-oxobutanoate
Step 1 of 2: 3-methyl-2-oxobutanoate hydroxymethyltransferase, gene panB (MAP_1970), UniProt Q73YI6, EC 2.1.2.11
  (6R)-5,10-methylene-5,6,7,8-tetrahydrofolate + 3-methyl-2-oxobutanoate + H2O = 2-dehydropantoate + (6S)-5,6,7,8-tetrahydrofolate [RHEA:11824]
  Cofactors: Mg(2+)
  Location: Cytoplasm
  Function: Catalyzes the reversible reaction in which hydroxymethyl group from 5,10-methylenetetrahydrofolate is transferred onto alpha-ketoisovalerate to form ketopantoate.
  Evidence for the pathway: by sequence model

Sub-pathway: beta-alanine from L-aspartate
Step 1 of 1: Aspartate 1-decarboxylase, gene panD (MAP_0457), UniProt Q743Y4, EC 4.1.1.11
  L-aspartate + H(+) = beta-alanine + CO2 [RHEA:19497]
  Cofactors: pyruvate
  Location: Cytoplasm
  Evidence for the pathway: by sequence model

Sub-pathway: (R)-pantothenate from (R)-pantoate and beta-alanine
Step 1 of 1: Pantothenate synthetase, gene panC (MAP_0456), UniProt Q743Y5, EC 6.3.2.1
  (R)-pantoate + beta-alanine + ATP = (R)-pantothenate + AMP + diphosphate + H(+) [RHEA:10912]
  Location: Cytoplasm
  Function: Catalyzes the condensation of pantoate with beta-alanine in an ATP-dependent reaction via a pantoyl-adenylate intermediate.
  Evidence for the pathway: by sequence model

Pathway: (R)-pantothenate biosynthesis (cofactor biosynthesis) in Mycolicibacterium paratuberculosis (strain ATCC BAA-968 / K-10) (Mycobacterium paratuberculosis).
